Pathway figure: Digital gene expression analysis of NSCLC-patients reveals strong immune pressure, resulting in an immune escape under immunotherapy
Paper: Digital gene expression analysis of NSCLC-patients reveals strong immune pressure, resulting in an immune escape under immunotherapy. Michael Wessolly, et al. BMC Cancer. 2022;22:46. PMC8740040, F5

Caption: Differential expression of genes in association with T cell receptor signaling. The plots were created via the pathview package in R. Red: Genes are expressed in association with a specific escape mechanism. Green: Genes are expressed without an escape mechanism being present. Grey: Genes are expressed indifferent of any escape mechanism. A KEGG pathway analysis of T cell receptor signaling in patients expressing PD-L1. B KEGG pathway analysis of T cell receptor signaling in patients showing signs of altered epitope processing (discovery cohort). C KEGG pathway analysis of T cell receptor signaling in patients showing signs of altered epitope processing (validation cohort). D KEGG pathway analysis of T cell receptor signaling in patients showing signs of altered epitope processing and high levels of PD-L1 expression
